Pathway: polypeptide chain elongation
Organism: Thermotoga sp. (strain RQ2)

Class: Protein biosynthesis

Member: Elongation factor P, gene efp (TRQ2_1061), UniProt B1LAR0
  Location: Cytoplasm
  Function: Involved in peptide bond synthesis. Stimulates efficient translation and peptide-bond synthesis on native or reconstituted 70S ribosomes in vitro. Probably functions indirectly by altering the affinity of the ribosome for aminoacyl-tRNA, thus increasing their reactivity as acceptors for peptidyl transferase.
  Evidence for the pathway: by sequence model
